MNXR130215: glucan 1,4-alpha-glucosidase

Reaction: panose (MNXM1104683) + H2O (WATER) = D-maltose (MNXM1106000) + beta-D-glucose (MNXM1364060)
Mass and charge balanced.
Compounds:
- panose (MNXM1104683; chebi:7912), C18H32O16, charge 0, SMILES O=C[C@H](O)[C@@H](O)[C@H](O[C@H]1O[C@H](CO[C@H]2O[C@H](CO)[C@@H](O)[C@H](O)[C@H]2O)[C@@H](O)[C@H](O)[C@H]1O)[C@H](O)CO
- H2O (WATER; mnx:WATER), H2O, charge 0, SMILES [H]O[H]
- D-maltose (MNXM1106000; chebi:17306), C12H22O11, charge 0, SMILES OC[C@H]1O[C@H](O[C@H]2[C@H](O)[C@@H](O)C(O)O[C@@H]2CO)[C@H](O)[C@@H](O)[C@@H]1O
- beta-D-glucose (MNXM1364060; chebi:15903), C6H12O6, charge 0, SMILES OC[C@H]1O[C@@H](O)[C@H](O)[C@@H](O)[C@@H]1O
EC numbers: 3.2.1.3 (glucan 1,4-alpha-glucosidase)

The same reaction in each source database:
- SABIO-RK 11007: H2O + Panose = beta-D-Glucose + Maltose
